Organism: Pseudomonas aeruginosa PAO1
Source: PAMDB

Proteins:
Sulfite reductase [NADPH] hemoprotein beta-component (cysI, PA1838)

Metabolites:
H2O; sulfite

Pathway: sulfur oxidation IV (intracellular sulfur) (PWY-6675)